A biochemical reaction

[Equation]
D-Arabinose + NAD+ <=> D-Arabinono-1,4-lactone + NADH + H+

[Compounds]
* NAD+ (C00003, C21H28N7O14P2)
* NADH (C00004, C21H29N7O14P2)
* H+ (C00080, H)
* D-Arabinose (C00216, C5H10O5)
* D-Arabinono-1,4-lactone (C00652, C5H8O5)

[Substrate-product pairs]
* NAD+ / NADH (RC00001)
* D-Arabinose / D-Arabinono-1,4-lactone (RC00187)

[Pathways]
* Ascorbate and aldarate metabolism (map00053)
* Metabolic pathways (map01100)

The reaction described above: D-arabinose:NAD+ 1-oxidoreductase
KEGG reaction R01574

[Enzymes]
* D-arabinose 1-dehydrogenase (NAD+) (EC 1.1.1.116)
* D-arabinose 1-dehydrogenase [NAD(P)+] (EC 1.1.1.117)

[Orthologs]
* D-arabinose 1-dehydrogenase (ARA2, K00062): budding yeast ARA2
* D-arabinose 1-dehydrogenase (ARA1, K00063): budding yeast ARA1

[Comment]
* NADP+ (ec 1.1.1.117, see R01575)

[Cross-references]
* RHEA: 20460
